A compound

## Properties
Formula: C70H110O36
Exact mass: 1526.6777
Mol weight: 1527.6008

## Reactions
Quillaic acid 3-O-alpha-L-rhamnosyl-1,3-(beta-D-galactosyl-1,2)-beta-D-glucuronide-28-O-beta-D-xylosyl-1,4-alpha-L-rhamnosyl-1,2-beta-D-fucoside + UDP-apiose <=> this compound + UDP (R13163, EC 2.4.2.-)

## Pathways
Biosynthesis of various plant secondary metabolites (map00999)

This compound is Quillaic acid 3-O-alpha-L-rhamnosyl-1,3-(beta-D-galactosyl-1,2)-beta-D-glucuronide-28-O-beta-D-apiosyl-1,3-beta-D-xylosyl-1,4-alpha-L-rhamnosyl-1,2-beta-D-fucoside.
KEGG compound C22665
Also called: Quillaic acid 3-O-alpha-L-Rha-(1->3)-[beta-D-Gal-(1->2)]-beta-D-GlcA-28-O-beta-D-Api-(1->3)-O-beta-D-Xyl-(1->4)-alpha-L-Rha-(1->2)-beta-D-Fuc
